Target: B2M+HLA-C
Organism: Homo sapiens
Identifier: complex of P10321_P61769

Regulation collected from pathway and interaction resources:
1. Signalling regulators without a cited paper, each activates B2M+HLA-C: CALR+PDIA3 [KEGG-MEDICUS]

Intercellular roles and location: ecm, extracellular, ligand, receptor